A KEGG ortholog group

[Functional classification]
* KEGG Orthology (KO) > Brite Hierarchies > Protein families: signaling and cellular processes > Cytokines and neuropeptides
* Cytokines and neuropeptides > Neuropeptides > Neuropeptides (Unclassified)

Name of this ortholog: neurexophilin-2
KEGG ortholog K16657
Symbol: NXPH2

[Genes in model organisms]
* Homo sapiens (human): NXPH2
* Mus musculus (house mouse): Nxph2
* Rattus norvegicus (rat): Nxph2
* Danio rerio (zebrafish): nxph2a, nxph2b

[References]
* Petrenko AG et al. Structure and evolution of neurexophilin. J Neurosci 16:4360-9 (1996) PMID:8699246
